MNXR179562: RXN0-901

Reaction: NADH (MNXM10) + urate (MNXM1105965) = xanthine (MNXM174) + NAD(+) (MNXM8)
Not balanced or not checked.
Compounds:
- NADH (MNXM10; chebi:57945), C21H27N7O14P2, charge -2, SMILES NC(=O)C1=CN([C@@H]2O[C@H](COP(=O)([O-])OP(=O)([O-])OC[C@H]3O[C@@H](N4C=NC5=C4N=CN=C5N)[C@H](O)[C@@H]3O)[C@@H](O)[C@H]2O)C=CC1
- urate (MNXM1105965; chebi:17775), C5H4N4O3, charge 0, SMILES O=C1NC(=O)C2=C(N1)NC(=O)N2
- xanthine (MNXM174; chebi:17712), C5H4N4O2, charge 0, SMILES O=C1NC(=O)C2=C(NC=N2)N1
- NAD(+) (MNXM8; chebi:57540), C21H26N7O14P2, charge -1, SMILES NC(=O)C1=CC=C[N+]([C@@H]2O[C@H](COP(=O)([O-])OP(=O)([O-])OC[C@H]3O[C@@H](N4C=NC5=C4N=CN=C5N)[C@H](O)[C@@H]3O)[C@@H](O)[C@H]2O)=C1

The same reaction in each source database:
- ModelSEED rxn30995 (RXN0-901; reac_1171): NAD + XAN = NADH + Urate
